Glycolysis in Streptococcus pneumoniae (strain JJA)

Class: Carbohydrate degradation

Sub-pathway: D-glyceraldehyde 3-phosphate and glycerone phosphate from D-glucose
Step 3 of 4: ATP-dependent 6-phosphofructokinase, gene pfkA (SPJ_0837), UniProt C1CDP4, EC 2.7.1.11
  beta-D-fructose 6-phosphate + ATP = beta-D-fructose 1,6-bisphosphate + ADP + H(+) [RHEA:16109]
  Cofactors: Mg(2+)
  Regulation: Allosterically activated by ADP and other diphosphonucleosides, and allosterically inhibited by phosphoenolpyruvate.
  Location: Cytoplasm
  Function: Catalyzes the phosphorylation of D-fructose 6-phosphate to fructose 1,6-bisphosphate by ATP, the first committing step of glycolysis.
  Evidence for the pathway: by sequence model

Sub-pathway: pyruvate from D-glyceraldehyde 3-phosphate
Step 2 of 5: Phosphoglycerate kinase, gene pgk (SPJ_0468), UniProt C1CCP3, EC 2.7.2.3
  (2R)-3-phosphoglycerate + ATP = (2R)-3-phospho-glyceroyl phosphate + ADP [RHEA:14801]
  Location: Cytoplasm
  Evidence for the pathway: by sequence model
Step 3 of 5: 2,3-bisphosphoglycerate-dependent phosphoglycerate mutase, gene gpmA (SPJ_1551), UniProt C1CFM7, EC 5.4.2.11
  (2R)-2-phosphoglycerate = (2R)-3-phosphoglycerate [RHEA:15901]
  Function: Catalyzes the interconversion of 2-phosphoglycerate and 3-phosphoglycerate.
  Evidence for the pathway: by sequence model
Step 4 of 5: Enolase, gene eno (SPJ_1066), UniProt C1CEB3, EC 4.2.1.11
  (2R)-2-phosphoglycerate = phosphoenolpyruvate + H2O [RHEA:10164]
  Cofactors: Mg(2+)
  Location: Cytoplasm. Secreted. Cell surface
  Evidence for the pathway: by sequence model
